N-Acetyl-beta-neuraminate (cpd21149) in ModelSEED biochemistry

formula C11H18NO9, charge -1, mass 309.0; SMILES CC(=O)N[C@H]1[C@H]([C@H](O)[C@H](O)CO)O[C@](O)(C(=O)[O-])C[C@@H]1O; InChIKey SQVRNKJHWKZAKO-PFQGKNLYSA-M

Synonyms: 5-acetamido-3,5-dideoxy-D-glycero-beta-D-galacto-non-2-ulopyranosonate; beta-N-acetylneuraminate; beta-Neu5Ac

KEGG C19910; MetaCyc CPD0-1123; ChEBI 58705

Formed in:
- H2O + Phosphoenolpyruvate + N-Acetyl-D-mannosamine => Phosphate + N-Acetyl-beta-neuraminate (rxn15255, EC 2.5.1.56)
- H2O + N-Acetylneuraminate 9-phosphate => Phosphate + N-Acetyl-beta-neuraminate (rxn15257, EC 3.1.3.29)
- H2O + N-Acetyl-O-acetylneuraminate <=> Acetate + H+ + N-Acetyl-beta-neuraminate (rxn15265, EC 3.1.1.53)
- H2O + GM2 <=> GA2 + N-Acetyl-beta-neuraminate (rxn15486, EC 3.2.1.18)
- H2O + GT1b <=> GD1b + N-Acetyl-beta-neuraminate (rxn15518, EC 3.2.1.18)
- H2O + N-Acetyl-4-O-acetylneuraminate => Acetate + H+ + N-Acetyl-beta-neuraminate (rxn15760, EC 3.1.1.53)
- H2O + N-Acetyl-9-O-acetylneuraminate => Acetate + H+ + N-Acetyl-beta-neuraminate (rxn15762, EC 3.1.1.53)
- N-Acetyl-alpha-neuraminate <=> N-Acetyl-beta-neuraminate (rxn16638, EC 5.1.3.24)
- H2O [inside] + ATP [inside] + N-Acetyl-beta-neuraminate [outside] => ADP [inside] + Phosphate [inside] + H+ [inside] + N-Acetyl-beta-neuraminate [inside] (rxn18439, EC 3.6.3.17)
- H+ [outside] + N-Acetyl-beta-neuraminate [outside] <=> H+ [inside] + N-Acetyl-beta-neuraminate [inside] (rxn45341)
- N-Acetyl-beta-neuraminate [outside] <=> N-Acetyl-beta-neuraminate [inside] (rxn46465)
Consumed in:
- CTP + N-Acetyl-beta-neuraminate => PPi + CMP-N-acetylneuraminate (rxn15146, EC 2.7.7.43)
- O2 + 2 H+ + 2 Ferrocytochrome b5 + N-Acetyl-beta-neuraminate <=> H2O + NeuNGc + 2 Ferricytochrome b5 (rxn15253, EC 1.14.18.2)
- Acetyl-CoA + N-Acetyl-beta-neuraminate <=> CoA + N-Acetyl-4-O-acetylneuraminate (rxn15259, EC 2.3.1.44)
- Acetyl-CoA + N-Acetyl-beta-neuraminate <=> CoA + N-Acetyl-7-O-acetylneuraminate (rxn15261, EC 2.3.1.45)
- Acetyl-CoA + N-Acetyl-beta-neuraminate <=> CoA + N-Acetyl-9-O-acetylneuraminate (rxn15263, EC 2.3.1.45)
- N-Acetyl-beta-neuraminate <=> Pyruvate + N-Acetyl-D-mannosamine (rxn15267, EC 4.1.3.3)
- LacCer + N-Acetyl-beta-neuraminate <=> H2O + GM3 (rxn15405, EC 3.2.1.18)
- Cerebroside + N-Acetyl-beta-neuraminate <=> H2O + GM4 (rxn15443, EC 3.2.1.18)
- GM1 + N-Acetyl-beta-neuraminate <=> H2O + GD1a (rxn15488, EC 3.2.1.18)
- GT1b + N-Acetyl-beta-neuraminate <=> H2O + GQ1 (rxn15516, EC 3.2.1.18)
- N-Acetyl-beta-neuraminate <=> Pyruvate + N-acetyl-beta-D-mannosamine (rxn42933, EC 4.1.3.3)
- N-Acetyl-beta-neuraminate <=> aceneuramate (rxn56384)